TUB: pathway-derived functional interactions
Reactome functional interaction network. Organism: Homo sapiens.

- TUB is functionally linked, without direction, to [same complex] GNAQ, GNGT1.
- TUB is functionally linked, without direction, to [same reaction] CCL11, EDN1.
- TUB is functionally linked, without direction, to [shared input] CCL4, F2, FLJ00404.